Caption: Oxygen evolution/reduction reaction pathways: kel – the electrochemical pathway, kch – the electrochemical pathway, kMT – mass transport kinetics, kad and kdes – adsorption and desorption kinetics. * represents more than one water molecule distance from the surface, and subscript “ad” represents the adsorbed species. For the sake of clarity, a number of intermediates (Oad, OHad) are not shown. All non-adsorbed species are in hydrated form (subscript “(aq)”)
Paper: From Formation
to Failure: The Role of Hydrogen Peroxide
in Proton Exchange Membrane Technologies. Tingting Mo, et al. ACS Catal. 2026 Feb 16;16(5). PMC12973266, F8
Pathway figure: Oxygen evolution/reduction reaction pathways: kel – the electrochemical pathway, kch – the electrochemical pathway, kMT – mass transport kinetics, kad and kdes – adsorption and desorption kinetics
